Type: complex
Organism: Homo sapiens

Targets:
[this complex] up-regulates the quantity of 6-O-[alpha-D-mannosyl-(1->4)-alpha-D-glucosaminyl]-O-acyl-1-phosphatidyl-1D-myo-inositol (small molecule) by chemical modification. PMID 15635094
[this complex] up-regulates the quantity of dolichyl phosphate(2-) (small molecule) by chemical modification. PMID 15635094
[this complex] down-regulates the quantity of acylglucosaminylphosphatidylinositol (small molecule) by chemical modification. PMID 15635094
[this complex] down-regulates the quantity of dolichyl beta-D-mannosyl phosphate(1-) (small molecule) by chemical modification. PMID 15635094

Regulator: Glycosylphosphatidylinositol-mannosyltransferase I complex
Identifier: SIGNOR-C712
Members: PIGM, PIGX